MNXR119889: reaction in the MetaNetX namespace

Reaction: Roquefortine F + a reduced flavin + O2 = Neoxaline + an oxidized flavin + H2O
Not balanced or not checked.
Compounds:
- Roquefortine F (MNXM1100400; keggC:C22171), C23H25N5O3, charge 0, SMILES C=CC(C)(C)C12CC3C(=O)N/C(=C/C4=CNC=N4)C(=O)N3C1N(OC)C1=CC=CC=C12
- a reduced flavin (MNXM728238; chebi:62787), C12H11N4O2*, charge 0, SMILES [*]N1C2=CC(C)=C(C)C=C2NC2=C1NC(=O)NC2=O
- O2 (MNXM735438; chebi:15379), O2, charge 0, SMILES O=O
- Neoxaline (MNXM1100741; keggC:C22172), C23H25N5O4, charge 0, SMILES C=CC(C)(C)C12CC(O)C(=O)N3/C(=C/C4=CNC=N4)C(=O)NC31N(OC)C1=CC=CC=C12
- an oxidized flavin (MNXM729100; chebi:60531), C12H8N4O2*, charge -1, SMILES [*]N1C2=CC(C)=C(C)C=C2N=C2C(=O)[N-]C(=O)N=C21
- H2O (WATER; mnx:WATER), H2O, charge 0, SMILES [H]O[H]
EC numbers: 1.14.14

The same reaction in each source database:
- MetaCyc RXN-16147: roquefortine F + a reduced [NADPH-hemoprotein reductase] + dioxygen => neoxaline + an oxidized [NADPH-hemoprotein reductase] + H2O
